Organism: Rickettsia africae (strain ESF-5)

Sub-pathway: D-alanine from L-alanine
Step 1 of 1: Alanine racemase, gene alr (RAF_ORF0118), UniProt C3PMD1, EC 5.1.1.1
  L-alanine = D-alanine [RHEA:20249]
  Cofactors: pyridoxal 5'-phosphate
  Function: Catalyzes the interconversion of L-alanine and D-alanine. May also act on other amino acids.
  Evidence for the pathway: by sequence model

Pathway: D-alanine biosynthesis (amino-acid biosynthesis) in Rickettsia africae (strain ESF-5).
